Atrazine (cpd03959) in ModelSEED biochemistry

formula C8H14ClN5, charge 0, mass 215.0; SMILES CCNc1nc(Cl)nc(NC(C)C)n1; InChIKey MXWJVTOOROXGIU-UHFFFAOYSA-N

Synonyms: 2-CHLORO-4-ISOPROPYLAMINO-6-ETHYLAMINO-1,3,5-TRIAZINE; 2-chloro-4-(ethylamino)-6-(isopropylamino)-1,3,5-triazine; 2-chloro-4-ethyl-amino-6-isopropylamino-s-triazine; 2-chloro-4-ethylamino-6-isopropylamino-1,3,5-triazine; 2-chloro-4-ethylamino-6-isopropylamino-s-triazine; 2-ethylamino-4-isopropylamino-6-chloro-s-triazine; 6-chloro-N-ethyl-N'-(1-methylethyl)-1,3,5-triazine-2,4-diamine; 6-chloro-N-ethyl-N'-(propan-2-yl)-1,3,5-triazine-2,4-diamine

KEGG C06551; MetaCyc ATRAZINE; ChEBI 15930; BiGG atrz

Formed in:
- Hydroxyatrazine => H2O + Atrazine (rxn03844, EC 3.8.1.8)
Consumed in:
- O2 + 2 Atrazine => 2 Acetone + 2 Deisopropylatrazine (rxn03850, EC 1.14.15.-)
- O2 + 2 Atrazine => 2 Acetaldehyde + 2 Deethylatrazine (rxn03851, EC 1.14.15.-)
- H2O + Atrazine <=> H+ + Cl- + Hydroxyatrazine (rxn06933, EC 3.8.1.8)
- O2 + 2 H+ + Atrazine => H2O + Acetaldehyde + Deethylatrazine (rxn20725)
- O2 + 2 H+ + Atrazine => H2O + Acetone + Deisopropylatrazine (rxn20726)
- O2 + Atrazine + Donor-H2 <=> H2O + Acetone + Deisopropylatrazine + Acceptor (rxn41953)
- H2O + Atrazine => H+ + Cl- (rxn42106, EC 3.8.1.8)
- O2 + Atrazine + Donor-H2 <=> H2O + Acetaldehyde + Deethylatrazine + Acceptor (rxn42386)